Activation, AhR leads to Up Regulation, SCD-1
Key event relationship 1656, AOP-Wiki
Upstream event: Activation, AhR
Downstream event: Up Regulation, SCD-1

Part of:
- AhR activation leading to hepatic steatosis (AOP 57)